Waugh2006 - Diabetic Wound Healing - Macrophage Dynamics (BioModels BIOMD0000000679)

Organism: Homo sapiens
Publication: PMID 16794927
Annotated as: GO:0061041, EFO:0000400

This a model from the article:
Macrophage dynamics in diabetic wound dealing.
Waugh HV, Sherratt JA. Bull Math Biol 2006 Jan;68(1):197-207 16794927 ,
Abstract:
Wound healing in diabetes is a complex process, characterised by a chronic inflammation phase. The exact mechanism by which this occurs is not fully understood, and whilst several treatments for healing diabetic wounds exist, very little research has been conducted towards the causes of the extended inflammation phase. We describe a mathematical model which offers a possible explanation for diabetic wound healing in terms of the distribution of macrophage phenotypes being altered in the diabetic patient compared to normal wound repair. As a consequence of this, we put forward a suggestion for treatment based on rectifying the macrophage phenotype imbalance.
This model was taken from the CellML repository and automatically converted to SBML.
The original model was: Waugh HV, Sherratt JA. (2006) - version=1.0
The original CellML model was created by:
Catherine Lloyd
The University of Auckland

Compartments: Wound (size 1) EFO:0005756

Species
- K_T: initial 296.53; fixed; BTO:0000876; GO:0035703
- phi_I: initial 200; fixed; BTO:0000801; CL:0000863
- phi_R: initial 200; fixed; BTO:0000801; NCIT:C17260
- T: initial 6; fixed; PR:000000046

Rules and equations
- K_T = tau1 * T^3 + tau2 * T^2 + tau3 * T + tau4
- d(phi_I)/dt = alpha * K_T + k1 * k2 * phi_I * (1 - k3 * (phi_I + phi_R)) - d1 * phi_I
- d(phi_R)/dt = (1 - alpha) * K_T + k1 * k2 * phi_R * (1 - k3 * (phi_I + phi_R)) - d1 * phi_R
- d(T)/dt = k4 * phi_I - d2 * T

Parameters
tau1 = -2.47 8.64e-11*m^6/(g³*s); tau2 = 21.94 0.0864*mm³/(g²*s); tau3 = 6.41 1/(11.5741*Mg*s); tau4 = 1.75 1/(0.0115741*m³*s); alpha = 0.8 1; k1 = 0.05 1; k2 = 0.693 1/(0.0115741*ms); k3 = 0.002 0.001*m³; k4 = 0.07 0.0864*µg/s; d1 = 0.2 1/(0.0115741*ms); d2 = 9.1 1/(0.0115741*ms)